SynGO synapse annotation of Nrxn1
GO-CAM causal activity model. Organism: Mus musculus.
Rationale: Deletion of Neurexin-1alpha reduces spontaneous excitatory synaptic transmission (Fig.1), and Neurexin-1alpha KO mice have decreased evoked excitatory synaptic strength (Fig. 2). The data are consistent with a presynaptic loss of synaptic strength in absence of this Neurexin isoform.. Experimental description: Conditional KO mice were studied.

Annotated activities:
1. activity of Nrxn1 [PMID 19822762]
   part of: regulation of synaptic vesicle cycle (occurs in Schaffer collateral - CA1 synapse) [PMID 19822762]

Gene products: Nrxn1